MNXR204985: reaction in the MetaNetX namespace

Reaction: GP1c alpha [side 1] = GP1c alpha [side 2]
Mass and charge balanced. Transport between compartments.
Compounds:
- GP1c alpha (MNXM1563997; vmhM:gp1calpha_hs), C89H147N6O55*, charge 0, SMILES [*]C(=O)N[C@@H](CO[C@@H]1O[C@H](CO)[C@@H](O[C@@H]2O[C@H](CO)[C@H](O)[C@H](O[C@]3(C(=O)O)C[C@H](O)[C@@H](NC(C)=O)[C@H]([C@H](O)[C@@H](CO)O[C@]4(C(=O)O)C[C@H](O)[C@@H](NC(C)=O)[C@H]([C@H](O)[C@@H](CO)O[C@]5(C(=O)O)C[C@H](O[C@H]6O[C@H](CO)[C@H](O)[C@H](O[C@@H]7O[C@H](CO)[C@H](O)[C@H](O[C@]8(C(=O)O)C[C@H](O)[C@@H](NC(C)=O)[C@H]([C@H](O)[C@H](O)CO)O8)[C@H]7O)[C@H]6NC(C)=O)[C@@H](NC(C)=O)[C@H]([C@H](O)[C@H](O)CO)O5)O4)O3)[C@H]2O)[C@H](O)[C@H]1O)[C@H](O)/C=C/CCCCCCCCCCCCC

The same reaction in each source database:
- VMH GP1CALPHAte: GP1c alpha [cytosol] => GP1c alpha [extracellular]
- VMH GP1CALPHAtg: GP1c alpha [cytosol] => GP1c alpha [Golgi]
